Pathway figure: Endophyte Pseudomonas sp
Paper: Reprogramming of Gene Transcripts and Metabolites by the Wild Soybean Endophyte Pseudomonas sp. 77S3 Improves Soybean Salt Tolerance. Wanying Zhang, et al. Plant Biotechnol J. 2026 Apr;24(4). PMC13140724, F7

Caption: Proposed model for endophyte Pseudomonas sp. 77S3‐mediated salt tolerance in soybean. This schematic illustrates the molecular and physiological mechanisms through which Pseudomonas sp. 77S3 enhances salt adaptation in soybean. Under salinity stress, 77S3 inoculation systemically reprograms host gene expression and metabolic pathways, leading to improved growth and stress resilience. Key mechanisms include enhanced nitrogen fixation and assimilation through upregulation of nitrate transporters (NRT1.1, NRT1.5, NRT2.4) and metabolic enzymes (NR, NiR, GLN, GLT, AMT); accumulation of osmoprotectants such as proline and proline‐betaine; reinforcement of antioxidant defence via increased activity of enzymes including GPX8 and PA2; modulation of phytohormone signalling through ACC deaminase activity and changes in IAA and ABA pathways; and improved ion homeostasis mediated by NRT1.5‐dependent nitrate and sodium transport. Blue boxes denote metabolite changes, and heatmaps represent gene expression or metabolite abundance across conditions: CK‐0, 77S3‐0, CK‐150, and 77S3‐150, with values presented as log2‐transformed FPKM or relative abundance. These coordinated responses collectively enhance salt tolerance, supporting the use of 77S3 as a sustainable bioinoculant in saline agriculture
